SynGO synapse annotation of Eea1
GO-CAM causal activity model. Organism: Mus musculus.
Rationale: Fig2A-B: Human anti-EEA1 (blue) and mouse anti-synaptophysin antibodies (yellow) display distinct immunoreactivity in the CA3 field of the hippocampus. Antibodies against early endosome marker protein EEA1 produce a characteristic vesicular staining pattern in CA3 cell bodies and dendrites and do not co-localize with synaptophysin antibodies, which label the presynaptic nerve terminals but rather are in close proximity of Synaptophysin puncta (inset). Fig 2C: Majority of EEA1 puncta (blue) colocalise with PSD-95 (yellow) on cultured hippocampal neurons. Figure 1: Independent antibody validation was performed to verify the specificity of the human-anti-EEA1 used in the study. Confocal images showed the co-localization of human anti-EEA1 (blue) and mouse monoclonal (yellow) anti-EEA1 antibodies in cultured COS-7 cells.. Experimental description: Hippocampal neurons were prepared from P0 C57 mice
Gene products: Eea1

Annotated activities:
1. activity of Eea1 [cell-based assay, confocal microscopy, direct assay, immunodetection assay: PMID 17113235]
   occurs in: postsynaptic early endosome (part of Schaffer collateral - CA1 synapse) [PMID 17113235]